Homologous recombination repair of replication-independent double-strand breaks

Organism: Gallus gallus
Source: Reactome R-GGA-351470; GO: double-strand break repair via homologous recombination (GO:0000724)

Parent pathway: Homologous recombination repair
Child pathways:
- Processing of DNA double-strand break ends
- Recruitment of repair and signaling proteins to double-strand breaks
- Homologous DNA pairing and strand exchange
- ATM mediated response to DNA double-strand break

Replication-independent HRR is critical in order to eliminate chromosomal breaks before cell division occurs. This process operates in coordination with the S and G2 checkpoint machinery. HRR of replication-independent double-strand breaks (DSBs) requires the activation of ATM followed by ATM-mediated phosphorylation of DNA repair proteins. DNA repair and signaling proteins are then recruited to the DSBs. The ends of the DSBs must be resected which allows binding of RPA to the resulting ssDNA. Homologous DNA pairing and strand exchange then occurs followed by DNA repair synthesis and resolution of D-loop structures.

Steps:

Step 1: Formation of a multi-protein complex, cohesin
To ensure the equal transmission of genetic material to both daughter cells following mitotic division, eukaryotic anaphase does not begin until paired sister chromatids are attached to opposite spindle poles by their kinetochores. For this to occur in a coordinated manner, sister chromatids must remain linked after replication. Because of the tension generated by spindle attachment to each sister at metaphase, both chromatids cannot move to a single pole. This linkage, termed sister chromatid cohesion, requires a multi protein complex called cohesin consisting at least four subunits: Scc1, Scc3, Smc1, and Smc3. Scc1 cleavage at anaphase destroys the connection between sister chromatids thus allowing microtubules to pull the chromatids to opposite poles. Disruption of the chicken orthologue of Scc1 in DT40 cells initiates premature sister chromatid separation. Scc1 deficient cells frequently fail to complete metaphase chromosome alignment and show chromosome segregation defects, suggesting aberrant kinetochore function. Cohesion between sister-chromatids thus is likely to aid post-replicative DNA repair by homologous recombination, because the attached non-damaged sister provides a homologous substrate for pairing.
RAD21 (Unknown) + SMC3, Cohesin complex subunit + SMC1 protein cohesin subunit + STAG1 (Unknown) -> Cohesin complex
Location: nucleoplasm
Where:
  Cohesin complex = complex of RAD21 (Unknown), SMC3, Cohesin complex subunit, SMC1 protein cohesin subunit, STAG1 (Unknown)
References, PMID: 11740938, 12546698, 14749720

Members (sub-pathways included) (18): ATM, BRCA1, BRCA2, CABL, CDK1, CHEK1, CHEK2, MCPH1, MRE11, NBN, PRKDC, RAD50, RAD51A, RCJMB04_37a17, RPA1, SMC1, SMC3, Unknown